Pathway: myo-inositol biosynthesis
Organism: Sesamum indicum (Oriental sesame) (Sesamum orientale)

Class: Polyol metabolism

Sub-pathway: myo-inositol from D-glucose 6-phosphate
Step 1 of 2: Inositol-3-phosphate synthase, UniProt Q9FYV1, EC 5.5.1.4
  D-glucose 6-phosphate = 1D-myo-inositol 3-phosphate [RHEA:10716]
  Cofactors: NAD(+)
  Location: Cytoplasm, cytosol. Nucleus
